MNXR191713: reaction in the MetaNetX namespace

Reaction: (2R)-2-hydroxy-2-(indol-3-yl)acetaldehyde (MNXM2936) + Acceptor (MNXM8975) = a reduced two electron carrier (MNXM36) + indole-3-glyoxal (MNXM8734)
Not balanced or not checked.
Compounds:
- (2R)-2-hydroxy-2-(indol-3-yl)acetaldehyde (MNXM2936; metacycM:3-INDOLYLGLYCOLALDEHYDE), C10H9NO2, charge 0, SMILES O=C[C@H](O)C1=CNC2=C1C=CC=C2
- Acceptor (MNXM8975; keggC:C00028)
- a reduced two electron carrier (MNXM36; metacycM:Donor-H2), H4*, charge 0, SMILES [H][*]([H])([H])[H]
- indole-3-glyoxal (MNXM8734; chebi:133418), C10H7NO2, charge 0, SMILES O=CC(=O)C1=CNC2=CC=CC=C21

The same reaction in each source database:
- ModelSEED rxn46226: 3-Indoleglycolaldehyde + Acceptor = 3-indoleglyoxal + Donor-H2
